MNXR164955: reaction in the MetaNetX namespace

Reaction: a [histone H3]-N6,N6-dimethyl-L-lysine-4 + S-adenosyl-L-methionine = a [histone H3] N6,N6,N6-trimethyl-L-lysine-4 + S-adenosyl-L-homocysteine + H(+)
Mass and charge balanced.
Compounds:
- a [histone H3]-N6,N6-dimethyl-L-lysine-4 (MNXM1089748; metacycM:Histone-H3-K4m2), C8H17N2O*2, charge 1, SMILES [*]N[C@@H](CCCC[NH+](C)C)C([*])=O
- S-adenosyl-L-methionine (MNXM1363767; chebi:59789), C15H23N6O5S, charge 1, SMILES C[S+](CC[C@H]([NH3+])C(=O)[O-])C[C@H]1O[C@@H](N2C=NC3=C2N=CN=C3N)[C@H](O)[C@@H]1O
- a [histone H3] N6,N6,N6-trimethyl-L-lysine-4 (MNXM1089749; metacycM:Histone-H3-K4m3), C9H19N2O*2, charge 1, SMILES [*]N[C@@H](CCCC[N+](C)(C)C)C([*])=O
- S-adenosyl-L-homocysteine (MNXM1102167; chebi:57856), C14H20N6O5S, charge 0, SMILES NC1=NC=NC2=C1N=CN2[C@@H]1O[C@H](CSCC[C@H]([NH3+])C(=O)[O-])[C@@H](O)[C@H]1O
- H(+) (MNXM1; mnx:PROTON), H, charge 1, SMILES [H+]

The same reaction in each source database:
- MetaCyc RXN-20610: S-adenosyl-L-methionine + a [histone H3]-N6,N6-dimethyl-L-lysine-4 => S-adenosyl-L-homocysteine + a [histone H3] N6,N6,N6-trimethyl-L-lysine-4 + H+
